MNXR190121: N-Acetylneuraminate pyruvate-lyase

Reaction: N-acetyl-D-mannosamine + phosphoenolpyruvate + H2O = N-acetyl-beta-neuraminate + phosphate
Mass and charge balanced.
EC numbers: 2.5.1.56 (N-acetylneuraminate synthase)

The same reaction in each source database:
- BiGG ACNPLYS (N-Acetylneuraminate pyruvate-lyase): N-Acetylneuraminate + Phosphate = N-Acetyl-D-mannosamine + H2O H2O + Phosphoenolpyruvate
- MetaCyc N-ACETYLNEURAMINATE-SYNTHASE-RXN: phosphoenolpyruvate + N-acetyl-D-mannosamine + H2O => N-acetyl-beta-neuraminate + phosphate
- ModelSEED rxn15255 (phosphoenolpyruvate:N-acetyl-D-mannosamine C-(1-carboxyvinyl)transferase (phosphate-hydrolysing, 2-carboxy-2-oxoethyl-forming); R01804): Phosphate + N-Acetyl-beta-neuraminate = H2O + Phosphoenolpyruvate + N-Acetyl-D-mannosamine
- VMH ACNAMS: Water + N-acetyl-D-mannosamine + Phosphoenolpyruvate => hydrogenphosphate + N-acetylneuraminate
